KCNH4 (Homo sapiens): relations recorded in Comparative Toxicogenomics Database
This database curates links between chemicals and genes. Its gene-to-gene pairs are inferred by rule, often only because both genes are linked to the same chemical, so the cited papers may not show a direct effect.

KCNH4 is affected by CGP 52608 [PMID 28238834]; Resveratrol [PMID 23557933]; all-trans-retinoic acid [PMID 33167477]; benzo[a]pyrene [PMID 27901495]; benzo[e]pyrene [PMID 30157460]; disodium selenite [PMID 18175754]; ivermectin [PMID 32959892]; methapyrilene [PMID 30157460]; sodium arsenite [PMID 29301061, 34032870]; valproic acid [PMID 29154799].
KCNH4 is in a complex with RORA.